Nogales2020 - Genome-scale metabolic network of Pseudomonas putida (iJN1462) (BioModels BIOMD0000001093): Ubiquinone and other terpenoid-quinone biosynthesis
Organism: Pseudomonas putida
7 reactions and 9 genes.
The model assigns no subsystems; reactions are grouped by the KEGG pathway of their KEGG reaction, so a group may be only a fragment of its pathway.

- 2-Octaprenyl-6-hydroxyphenol + S-Adenosyl-L-methionine -> 2-Octaprenyl-6-methoxyphenol + S-Adenosyl-L-homocysteine + H+ in the cytosol. 2-octaprenyl-6-hydroxyphenol methylase (EC 2.1.1.222), encoded by ubiG [PP_1765]. Rhea 27772, 27773; KEGG R04988; MetaNetX MNXR102170.
- 2-Oxoglutarate + L-Tyrosine <-> 3-(4-Hydroxyphenyl)pyruvate + L-Glutamate in the cytosol. Tyrosine transaminase (EC 2.6.1.57, 2.6.1.5, 2.6.1.9, 2.6.1.1), encoded by tyrB [PP_1972] or amaC [PP_3590]. Rhea 15094, 15096; KEGG R00734; MetaNetX MNXR105000.
- 3-(4-Hydroxyphenyl)pyruvate + O2 -> CO2 + Homogentisate in the cytosol. 4 Hydroxyphenylpyruvateoxygen oxidoreductase (EC 1.13.11.27), encoded by hpd [PP_3433]. Rhea 16192, 16190; KEGG R02521; MetaNetX MNXR94843.
- Chorismate -> 4-Hydroxybenzoate + Pyruvate in the cytosol. Chorismate pyruvate lyase (EC 4.1.3.40), encoded by ubiC [PP_5317]. Rhea 16508, 16505; KEGG R01302; MetaNetX MNXR96711.
- 4-Hydroxybenzoate + All-trans-Octaprenyl diphosphate -> 3-Octaprenyl-4-hydroxybenzoate + Diphosphate in the cytosol. Hydroxybenzoate octaprenyltransferase (EC 2.5.1.39), encoded by ubiA [PP_5318]. Rhea 27783, 27785; KEGG R05615; MetaNetX MNXR100566.
- 3-Octaprenyl-4-hydroxybenzoate + H+ -> 2-Octaprenylphenol + CO2 in the cytosol. Octaprenyl-hydroxybenzoate decarboxylase (EC 4.1.1.98), encoded by ubiD [PP_5213] or PP_0548. Rhea 27778, 27780; KEGG R04986; MetaNetX MNXR102201.
- Trans 4 Hydroxycinnamate + ATP + CoA -> AMP + P coumaroyl CoA C30H38N7O18P3S1 + Diphosphate in the cytosol. 4-Coumarate:Coa Ligase (AMP-Forming) (EC 6.2.1.12), encoded by fcs [PP_3356]. Rhea 19641, 19642; KEGG R01616; MetaNetX MNXR94998.

Genes: hpd, ubiA, ubiG, ubiD, PP_0548, tyrB, amaC, ubiC, fcs